Curated chemical-gene interactions, Comparative Toxicogenomics Database (part 1 of 2)
Organism: Mus musculus

The compound results in decreased expression of protein:
- Aco1, Aldoc, Ckmt2, Cox5b, Cplx2, Hspa9, Idh3a, Immt, Ndufs1, Ndufs4, Ndufv1, Ndufv3, Nefl, Pdia3, Prdx3, Pura, Septin4, Septin8, Sod1, Stmn1, Syn2, Uqcrh (PMID 29617964)
- Ctsb, Lamp1, Tfeb (PMID 32512069)
- Bcl2, Bcl2l1 (PMID 23313662)
- Rbfox3 (PMID 37981210)
- Trp53 (PMID 24170445)

The compound results in increased expression of protein:
- Actb, Akr1a1, Aldoa, Cox6a1, Dpysl2, Dpysl5, Fubp1, Gdi1, Mdh2, Nme1, Pgam1, Tpm1, Tppp, Uchl1, Uqcrc1, Vdac1, Vdac2 (PMID 29617964)
- Casp3, Casp8, Casp9, Nos2, Parp1, Ptgs2, Sqstm1, Tnf, Trp53 (PMID 23313662)
- Bax, Endog (PMID 22239859)
- Trp73 (PMID 24170445)

The compound results in increased expression of mRNA:
- Aldh1l1, Apom, C1qtnf4, Clu, Cyp27a1, Cyp2c38, Cyp2d26, F2, Fetub, H2-D1, H2-K1, H2-Q10, Hamp, Igf1, Kng1, Kng2, Lcat, Ly6e, Serpinf1, Slc67a1 (PMID 17211630)

The compound results in decreased expression of mRNA:
- Ctsb, Ctsd, Hexa, Lamp1, Lamp2, Tfeb (PMID 32512069)
- Ctns (PMID 37981210)

The compound affects the expression of protein:
- Cdkn1b, Trp73 (PMID 23313662)

The compound results in decreased phosphorylation of protein:
- Mtor, Rps6kb1 (PMID 37981210)

The compound results in increased phosphorylation of protein:
- Mtor, Rps6kb1 (PMID 32512069)

The compound affects the localization of protein:
- Atp7a (PMID 16317117)

The compound results in decreased activity of protein:
- Ctsb (PMID 37981210)

The compound results in decreased cleavage of protein:
- Ctsd (PMID 37981210)

The compound results in increased stability of mRNA:
- Cyp1a1 (PMID 19896525)

The compound results in increased stability of protein:
- Cyp1a1 (PMID 19896525)

The compound results in increased activity of protein:
- Lox (PMID 22367676)

The compound results in increased expression of protein modified form:
- Map1lc3b (PMID 32512069)

The compound results in increased lipidation of protein:
- Map1lc3b (PMID 37981210)

The compound results in increased cleavage of protein:
- Sptan1 (PMID 37981210)

The compound affects the expression of mRNA:
- Trp53 (PMID 23313662)

Interactions in context:
- the compound results in decreased uptake of and results in decreased degradation of APP protein modified form (PMID 32512069)
- PP242 inhibits the reaction [the compound results in decreased uptake of and results in decreased degradation of APP protein modified form] (PMID 32512069)
- [[the compound results in increased abundance of Copper] co-treated with [zinc chloride results in increased abundance of Zinc]] results in increased phosphorylation of ATF2 protein (PMID 30768131)
- pyrazolanthrone inhibits the reaction [[[the compound results in increased abundance of Copper] co-treated with [zinc chloride results in increased abundance of Zinc]] results in increased phosphorylation of ATF2 protein] (PMID 30768131)
- [[the compound results in increased abundance of Copper] co-treated with [lead acetate results in increased abundance of Lead]] results in decreased expression of ATP7A protein (PMID 40010429)
- Omeprazole inhibits the reaction [the compound affects the localization of ATP7A protein] (PMID 25337692)
- [[the compound results in increased abundance of Copper] co-treated with [lead acetate results in increased abundance of Lead]] results in decreased expression of ATP7B protein (PMID 40010429)
- Acetylcysteine inhibits the reaction [[the compound results in increased abundance of Copper] promotes the reaction [[lead acetate results in increased abundance of Lead] which results in increased expression of BAX protein]] (PMID 40010429)
- [the compound results in increased abundance of Copper] promotes the reaction [[lead acetate results in increased abundance of Lead] which results in increased expression of BAX protein] (PMID 40010429)
- mitoquinone inhibits the reaction [[the compound results in increased abundance of Copper] promotes the reaction [[lead acetate results in increased abundance of Lead] which results in increased expression of BAX protein]] (PMID 40010429)
- [[the compound results in increased abundance of Copper] co-treated with [lead acetate results in increased abundance of Lead]] results in increased expression of BCL2 protein (PMID 40010429)
- mitoquinone inhibits the reaction [[[the compound results in increased abundance of Copper] co-treated with [lead acetate results in increased abundance of Lead]] results in increased expression of BCL2 protein] (PMID 40010429)
- CALB1 protein inhibits the reaction [the compound results in decreased activity of CTSB protein] (PMID 37981210)
- CALB1 protein inhibits the reaction [the compound results in decreased cleavage of CTSD protein] (PMID 37981210)
- CALB1 protein inhibits the reaction [the compound results in decreased expression of CTNS mRNA] (PMID 37981210)
- CALB1 protein inhibits the reaction [the compound results in decreased expression of TFEB mRNA] (PMID 37981210)
- CALB1 protein inhibits the reaction [the compound results in decreased phosphorylation of MTOR protein] (PMID 37981210)
- CALB1 protein inhibits the reaction [the compound results in decreased phosphorylation of RPS6KB1 protein] (PMID 37981210)
- CALB1 protein inhibits the reaction [the compound results in increased cleavage of SPTAN1 protein] (PMID 37981210)
- CALB1 protein inhibits the reaction [the compound results in increased expression of SQSTM1 protein] (PMID 37981210)
- CALB1 protein inhibits the reaction [the compound results in increased lipidation of MAP1LC3B protein] (PMID 37981210)
- Acetylcysteine inhibits the reaction [[the compound results in increased abundance of Copper] promotes the reaction [[lead acetate results in increased abundance of Lead] which results in increased expression of and results in increased cleavage of CASP3 protein]] (PMID 40010429)
- [the compound results in increased abundance of Copper] promotes the reaction [[lead acetate results in increased abundance of Lead] which results in increased expression of and results in increased cleavage of CASP3 protein] (PMID 40010429)
- mitoquinone inhibits the reaction [[the compound results in increased abundance of Copper] promotes the reaction [[lead acetate results in increased abundance of Lead] which results in increased expression of and results in increased cleavage of CASP3 protein]] (PMID 40010429)
- PP242 inhibits the reaction [the compound results in decreased expression of CTSB mRNA] (PMID 32512069)
- PP242 inhibits the reaction [the compound results in decreased expression of CTSB protein] (PMID 32512069)
- PP242 inhibits the reaction [the compound results in decreased expression of CTSD mRNA] (PMID 32512069)
- [1,10-phenanthroline co-treated with the compound] inhibits the reaction [Benzo(a)pyrene results in increased expression of CYP1A1 mRNA] (PMID 19896525)
- [1,10-phenanthroline co-treated with the compound] inhibits the reaction [Benzo(a)pyrene results in increased expression of CYP1A1 protein] (PMID 19896525)
- PP242 inhibits the reaction [the compound results in decreased expression of HEXA mRNA] (PMID 32512069)
- the compound inhibits the reaction [[IFNG protein co-treated with Lipopolysaccharides] promotes the reaction [NOS2 protein results in increased chemical synthesis of Nitric Oxide]] (PMID 8975779)
- [[the compound results in increased abundance of Copper] co-treated with [zinc chloride results in increased abundance of Zinc]] results in increased phosphorylation of JUN protein (PMID 30768131)
- pyrazolanthrone inhibits the reaction [[[the compound results in increased abundance of Copper] co-treated with [zinc chloride results in increased abundance of Zinc]] results in increased phosphorylation of JUN protein] (PMID 30768131)
- PP242 inhibits the reaction [the compound results in decreased expression of LAMP1 mRNA] (PMID 32512069)
- PP242 inhibits the reaction [the compound results in decreased expression of LAMP1 protein] (PMID 32512069)
- PP242 inhibits the reaction [the compound results in decreased expression of LAMP2 mRNA] (PMID 32512069)
- 1,2-bis(2-aminophenoxy)ethane-N,N,N',N'-tetraacetic acid inhibits the reaction [the compound results in increased lipidation of MAP1LC3B protein] (PMID 37981210)
- Acetylcysteine inhibits the reaction [the compound results in increased expression of MAP1LC3B protein modified form] (PMID 32512069)
- the compound inhibits the reaction [3-methyladenine results in decreased expression of MAP1LC3B protein modified form] (PMID 32512069)
- PP242 promotes the reaction [the compound results in increased expression of MAP1LC3B protein modified form] (PMID 32512069)
- [[the compound results in increased abundance of Copper] co-treated with [zinc chloride results in increased abundance of Zinc]] results in increased phosphorylation of MAPK8 protein (PMID 30768131)
- pyrazolanthrone inhibits the reaction [[[the compound results in increased abundance of Copper] co-treated with [zinc chloride results in increased abundance of Zinc]] results in increased phosphorylation of MAPK8 protein] (PMID 30768131)
- [NADP co-treated with the compound] promotes the reaction [PRNP protein binds to PRNP protein] (PMID 16990274)
- 1,2-bis(2-aminophenoxy)ethane-N,N,N',N'-tetraacetic acid inhibits the reaction [the compound results in decreased expression of RBFOX3 protein] (PMID 37981210)
- [the compound results in increased abundance of Copper] which results in decreased expression of SLC31A1 protein (PMID 40010429)
- [[lead acetate results in increased abundance of Lead] co-treated with [the compound results in increased abundance of Copper]] results in increased expression of SLC31A1 protein (PMID 40010429)
- Acetylcysteine inhibits the reaction [[the compound results in increased abundance of Copper] inhibits the reaction [[lead acetate results in increased abundance of Lead] which results in increased activity of SOD1 protein]] (PMID 40010429)
- Acetylcysteine inhibits the reaction [[lead acetate results in increased abundance of Lead] inhibits the reaction [[the compound results in increased abundance of Copper] which results in increased activity of SOD1 protein]] (PMID 40010429)
- [the compound results in increased abundance of Copper] inhibits the reaction [[lead acetate results in increased abundance of Lead] which results in increased activity of SOD1 protein] (PMID 40010429)
- [the compound results in increased abundance of Copper] which results in increased activity of SOD1 protein (PMID 40010429)
- [lead acetate results in increased abundance of Lead] inhibits the reaction [[the compound results in increased abundance of Copper] which results in increased activity of SOD1 protein] (PMID 40010429)
- mitoquinone inhibits the reaction [[the compound results in increased abundance of Copper] inhibits the reaction [[lead acetate results in increased abundance of Lead] which results in increased activity of SOD1 protein]] (PMID 40010429)
- mitoquinone inhibits the reaction [[lead acetate results in increased abundance of Lead] inhibits the reaction [[the compound results in increased abundance of Copper] which results in increased activity of SOD1 protein]] (PMID 40010429)
- tetrathiomolybdate inhibits the reaction [[the compound results in increased abundance of Copper] inhibits the reaction [[lead acetate results in increased abundance of Lead] which results in increased activity of SOD1 protein]] (PMID 40010429)
- tetrathiomolybdate inhibits the reaction [[lead acetate results in increased abundance of Lead] inhibits the reaction [[the compound results in increased abundance of Copper] which results in increased activity of SOD1 protein]] (PMID 40010429)
- Acetylcysteine inhibits the reaction [[the compound results in increased abundance of Copper] inhibits the reaction [[lead acetate results in increased abundance of Lead] which results in increased activity of SOD2 protein]] (PMID 40010429)
- Acetylcysteine inhibits the reaction [[lead acetate results in increased abundance of Lead] inhibits the reaction [[the compound results in increased abundance of Copper] which results in increased activity of SOD2 protein]] (PMID 40010429)
- [the compound results in increased abundance of Copper] inhibits the reaction [[lead acetate results in increased abundance of Lead] which results in increased activity of SOD2 protein] (PMID 40010429)
- [the compound results in increased abundance of Copper] which results in increased activity of SOD2 protein (PMID 40010429)
- [lead acetate results in increased abundance of Lead] inhibits the reaction [[the compound results in increased abundance of Copper] which results in increased activity of SOD2 protein] (PMID 40010429)
- mitoquinone inhibits the reaction [[the compound results in increased abundance of Copper] inhibits the reaction [[lead acetate results in increased abundance of Lead] which results in increased activity of SOD2 protein]] (PMID 40010429)
- mitoquinone inhibits the reaction [[lead acetate results in increased abundance of Lead] inhibits the reaction [[the compound results in increased abundance of Copper] which results in increased activity of SOD2 protein]] (PMID 40010429)
- tetrathiomolybdate inhibits the reaction [[the compound results in increased abundance of Copper] inhibits the reaction [[lead acetate results in increased abundance of Lead] which results in increased activity of SOD2 protein]] (PMID 40010429)
- tetrathiomolybdate inhibits the reaction [[lead acetate results in increased abundance of Lead] inhibits the reaction [[the compound results in increased abundance of Copper] which results in increased activity of SOD2 protein]] (PMID 40010429)
- 1,2-bis(2-aminophenoxy)ethane-N,N,N',N'-tetraacetic acid inhibits the reaction [the compound results in increased expression of SQSTM1 protein] (PMID 37981210)
- Acetylcysteine inhibits the reaction [the compound results in increased expression of SQSTM1 protein] (PMID 32512069)
- PP242 inhibits the reaction [the compound results in increased expression of SQSTM1 protein] (PMID 32512069)
- PP242 inhibits the reaction [the compound results in decreased expression of TFEB protein] (PMID 32512069)
- [the compound results in increased abundance of Copper] inhibits the reaction [Hydrocortisone results in increased expression of TSC22D3 mRNA] (PMID 29957541)

Effects on cell and tissue processes:
- Acetylcysteine inhibits the reaction [[the compound results in increased abundance of Copper] promotes the reaction [[lead acetate results in increased abundance of Lead] which results in increased apoptotic process]], in Neurons, Cell Line, Transformed (PMID 40010429)
- [the compound results in increased abundance of Copper] promotes the reaction [[lead acetate results in increased abundance of Lead] which results in increased apoptotic process], in Neurons, Cell Line, Transformed (PMID 40010429)
- the compound results in increased apoptotic process, in Thymus Gland (PMID 24170445)
- the compound results in increased apoptotic process, in Spleen (PMID 24170445)
- the compound results in increased apoptotic process, in Hepatocytes (PMID 24170445)
- mitoquinone inhibits the reaction [[the compound results in increased abundance of Copper] promotes the reaction [[lead acetate results in increased abundance of Lead] which results in increased apoptotic process]], in Neurons, Cell Line, Transformed (PMID 40010429)
- tetrathiomolybdate inhibits the reaction [[the compound results in increased abundance of Copper] promotes the reaction [[lead acetate results in increased abundance of Lead] which results in increased apoptotic process]], in Neurons, Cell Line, Transformed (PMID 40010429)
- 1,2-bis(2-aminophenoxy)ethane N,N,N',N'-tetraacetic acid acetoxymethyl ester inhibits the reaction [[the compound results in increased autophagosome organization] which results in increased autophagosome], in Dopaminergic Neurons, Cell Line, Transformed (PMID 37981210)
- 1,2-bis(2-aminophenoxy)ethane-N,N,N',N'-tetraacetic acid inhibits the reaction [[the compound results in increased autophagosome organization] which results in increased autophagosome], in Embryo, Nonmammalian, Cerebral Cortex, Neurons, Cells, Cultured (PMID 37981210)
- CALB1 protein inhibits the reaction [[the compound results in increased autophagosome organization] which results in increased autophagosome], in Dopaminergic Neurons, Cell Line, Transformed (PMID 37981210)
- [the compound results in increased autophagosome organization] which results in increased autophagosome, in Dopaminergic Neurons, Cell Line, Transformed (PMID 37981210)
- [the compound results in increased autophagosome organization] which results in increased autophagosome, in Embryo, Nonmammalian, Cerebral Cortex, Neurons, Cells, Cultured (PMID 37981210)
- the compound results in decreased autophagosome-lysosome fusion, in Microglia, Cell Line, Transformed (PMID 32512069)
- PP242 inhibits the reaction [the compound results in decreased autophagosome-lysosome fusion], in Microglia, Cell Line, Transformed (PMID 32512069)
- the compound results in increased autophagosome organization, in Dopaminergic Neurons, Cell Line, Transformed (PMID 37981210)
- the compound results in increased autophagosome organization, in Embryo, Nonmammalian, Cerebral Cortex, Neurons, Cells, Cultured (PMID 37981210)
- CALB1 protein inhibits the reaction [[the compound affects cellular calcium ion homeostasis] which results in increased abundance of Calcium], in Dopaminergic Neurons, Cell Line, Transformed (PMID 37981210)
- the compound affects cellular calcium ion homeostasis, in Dopaminergic Neurons, Cell Line, Transformed (PMID 37981210)
- [the compound affects cellular calcium ion homeostasis] which results in increased abundance of Calcium, in Dopaminergic Neurons, Cell Line, Transformed (PMID 37981210)
- [the compound results in increased abundance of Copper] promotes the reaction [[[lead acetate results in increased abundance of Lead] which affects cellular copper ion homeostasis] which results in increased abundance of Copper], in Neurons, Cell Line, Transformed (PMID 40010429)
- [the compound results in increased abundance of Copper] which affects cellular copper ion homeostasis, in Neurons, Cell Line, Transformed (PMID 40010429)
- [[the compound results in increased abundance of Copper] which affects cellular copper ion homeostasis] which results in increased abundance of Copper, in Neurons, Cell Line, Transformed (PMID 40010429)
- [lead acetate results in increased abundance of Lead] promotes the reaction [[[the compound results in increased abundance of Copper] which affects cellular copper ion homeostasis] which results in increased abundance of Copper], in Neurons, Cell Line, Transformed (PMID 40010429)
- 1,2-bis(2-aminophenoxy)ethane-N,N,N',N'-tetraacetic acid inhibits the reaction [the compound results in decreased cellular metabolic process], in Embryo, Nonmammalian, Cerebral Cortex, Neurons, Cells, Cultured (PMID 37981210)
- CALB1 protein inhibits the reaction [the compound results in decreased cellular metabolic process], in Dopaminergic Neurons, Cell Line, Transformed (PMID 37981210)
- the compound results in decreased cellular metabolic process, in Dopaminergic Neurons, Cell Line, Transformed (PMID 37981210)

Compound: cupric chloride (MeSH C029892)
